Organism: Homo sapiens

Regulation collected from pathway and interaction resources:
FOXP2 (Forkhead box protein P2) represses transcription of [this gene product] [ExTRI, NTNU.Curated, TRRUST, DoRothEA confidence D; PMID 20858596, 21711233]
AR (Androgen receptor) regulates transcription of [this gene product] [HTRIdb; PMID 20610535]

Intercellular roles and location: ecm, extracellular, intracellular, ligand regulator, secreted

Target: SRPX2
Identifier: O60687
Protein name: Sushi repeat-containing protein SRPX2